Reaction: Peptidoglycan monomer: ditrans,octacis-undecaprenyldiphospho-N-acetyl-(N-acetylglucosaminyl)muramoyl-L-alanyl-gamma-D-isoglutaminyl-L-lysyl-(glycyl)5-D-alanyl-D-alanine [side 1] = Peptidoglycan monomer: ditrans,octacis-undecaprenyldiphospho-N-acetyl-(N-acetylglucosaminyl)muramoyl-L-alanyl-gamma-D-isoglutaminyl-L-lysyl-(glycyl)5-D-alanyl-D-alanine [side 2]
Mass and charge balanced. Transport between compartments.
Compounds:
- Peptidoglycan monomer: ditrans,octacis-undecaprenyldiphospho-N-acetyl-(N-acetylglucosaminyl)muramoyl-L-alanyl-gamma-D-isoglutaminyl-L-lysyl-(glycyl)5-D-alanyl-D-alanine (MNXM1093936; biggM:pepm)

The same reaction in each source database:
- BiGG: Peptidoglycan monomer: ditrans,octacis-undecaprenyldiphospho-N-acetyl-(N-acetylglucosaminyl)muramoyl-L-alanyl-gamma-D-isoglutaminyl-L-lysyl-(glycyl)5-D-alanyl-D-alanine [w] = Peptidoglycan monomer: ditrans,octacis-undecaprenyldiphospho-N-acetyl-(N-acetylglucosaminyl)muramoyl-L-alanyl-gamma-D-isoglutaminyl-L-lysyl-(glycyl)5-D-alanyl-D-alanine [cytosol]

Names: Peptidoglycan Lipid II gly(5) Flippase

Source identifiers: BiGG PEPMF
MetaNetX MNXR160528
